Organism: Homo sapiens
Source: CORUM
Cell line: HeLa cells
Purification: cross-linking study
Reference: PMID 12612076

Subunits (1):
- IKBKG (inhibitor of nuclear factor kappa B kinase regulatory subunit gamma): NF-kappa-B essential modulator; 4 copies

Complex: IKBKG homotetramer
Cross link agent EGS appears to cross-link preferentially the IKK-gamma subunits in the IKK-alpha-IKK-beta-IKK-gamma holocomplex. KK-gamma forms homodimer and homotrimer both in vitro and in yeast or mammalian cells through a C-terminal domain comprising amino acids 251-419 (PMID: 12435599)
Functions: canonical NF-kappaB signal transduction
